Reaction: Palmitoyl-CoA + Trehalose 2-sulfate <-> Coenzyme A + Trehalose 2-sulfate-2'-palmitate (SABIO-RK)

Mycobacterium tuberculosis: 2-O-sulfo trehalose long-chain-acyltransferase (EC 2.3.1.288), papA2 (P9WIK7). Source: PapA1 and PapA2 are acyltransferases essential for the biosynthesis of the Mycobacterium tuberculosis virulence factor sulfolipid-1 (PMID 17592143).
  - Palmitoyl-CoA + Trehalose 2-sulfate => Trehalose 2-sulfate-2'-palmitate + Coenzyme A; recombinant; pH 7.5, 25 °C; Km(Trehalose 2-sulfate) 0.0025 ± 0.000331 M, concentration(Trehalose 2-sulfate) 0 to 0.01 M, concentration(unknown compound) 1e-06 M, kcat 0.006667 ± 0.0003333 s^-1, concentration(Palmitoyl-CoA) 2e-05 M
  - Palmitoyl-CoA + Trehalose 2-sulfate => Trehalose 2-sulfate-2'-palmitate + Coenzyme A; rate law Substrate inhibition; recombinant; pH 7.5, 25 °C; concentration(Palmitoyl-CoA) 0 to 0.0002 M, Km(Palmitoyl-CoA) 5.96e-06 ± 9e-07 M, concentration(Trehalose 2-sulfate) 0.001 M, concentration(unknown compound) 1e-06 M, kcat 0.003167 ± 1.667e-05 s^-1